Pathway: AMP biosynthesis via salvage pathway
Organism: Brucella suis biovar 1 (strain 1330)

Class: Purine metabolism

Sub-pathway: AMP from ADP
Step 1 of 1: Adenylate kinase, gene adk (BR1212), UniProt Q8G092, EC 2.7.4.3
  AMP + ATP = 2 ADP [RHEA:12973]
  Location: Cytoplasm
  Evidence for the pathway: by sequence model

Sub-pathway: AMP from adenine
Step 1 of 1: Adenine phosphoribosyltransferase, gene apt (BR1540), UniProt P63543, EC 2.4.2.7
  AMP + diphosphate = 5-phospho-alpha-D-ribose 1-diphosphate + adenine [RHEA:16609]
  Location: Cytoplasm
  Function: Catalyzes a salvage reaction resulting in the formation of AMP, that is energically less costly than de novo synthesis.
  Evidence for the pathway: by sequence model
